MNXR195455: 2-hydroxy-5-(methylthio)-3-oxopent-1-enyl phosphate phosphohydrolase

Reaction: 1,2-dihydroxy-5-(methylsulfanyl)pent-1-en-3-one + 2 H(+) + phosphate = 2-Hydroxy-3-keto-5-methylthiopentenyl-1-phosphate + H2O
Mass and charge balanced.
EC numbers: 3.1.3.77 (acireductone synthase); 3.1.3.87 (2-hydroxy-3-keto-5-methylthiopentenyl-1-phosphate phosphatase)

The same reaction in each source database:
- KEGG R07394 (2-hydroxy-5-(methylthio)-3-oxopent-1-enyl phosphate phosphohydrolase): 2-Hydroxy-3-keto-5-methylthiopentenyl-1-phosphate + H2O <=> 1,2-Dihydroxy-5-(methylthio)pent-1-en-3-one + Orthophosphate
- MetaCyc R83-RXN: 2-hydroxy-5-(methylsulfanyl)-3-oxopent-1-enyl 1-phosphate + H2O => 1,2-dihydroxy-5-(methylsulfanyl)pent-1-en-3-one + phosphate
